Type: protein
Organism: Homo sapiens

Targets:
- [this protein] up-regulates the activity of AR by binding. PMID 29207681
- [this protein] up-regulates the activity of HIF1A by binding. PMID 29207681
- [this protein] up-regulates the activity of KDM1A by binding. PMID 29207681
- [this protein] down-regulates the activity of H2AC4 by demethylation at Lys 37, Lys 10. PMID 29207681
- [this protein] down-regulates the activity of H3-3A by demethylation at Lys37, Lys10. PMID 29207681
- [this protein] down-regulates the activity of H3-4 by demethylation at Lys10, Lys37. PMID 29207681
- [this protein] down-regulates the activity of H3C1 by demethylation at Lys10, Lys37. PMID 29207681
- [this protein] down-regulates the activity of Histone H2A (protein family) by demethylation. PMID 29207681
- [this protein] down-regulates the activity of Histone H3 (protein family) by demethylation. PMID 29207681
- [this protein] increases the expression of JAG1 by transcriptional regulation (indirect). PMID 23698634
- [this protein] represses the expression of H2AX by transcriptional regulation (indirect). PMID 29207681

Regulator: KDM4C
Identifier: Q9H3R0
Protein name: Lysine-specific demethylase 4C